Organism: Homo sapiens
Source: iPTMnet

Substrates (phosphorylation sites) (2):
- VDAC1 (voltage dependent anion channel 1): S193 (SIGNOR); S193 (UniProt); PMID 20230784
- RAD54L (RAD54 like): S572 (UniProt); PMID 27264870

Enzyme: NEK1 (NIMA related kinase 1)
